An enzyme

Reaction:
* 11-cis-retinol---[retinal-binding-protein] + NAD+ = 11-cis-retinal---[retinol-binding-protein] + NADH + H+

Reactions in KEGG:
* 11-cis-Retinol + NAD+ <=> 11-cis-Retinal + NADH + H+ (R03048)
* 9-cis-Retinol + NAD+ <=> 9-cis-Retinal + NADH + H+ (R08382)

Substrates:
* 11-cis-retinol---[retinal-binding-protein]; NAD+

Products:
* 11-cis-retinal---[retinol-binding-protein]; NADH; H+

This enzyme is 11-cis-retinol dehydrogenase.
EC 1.1.1.315
Class: Oxidoreductases > Acting on the CH-OH group of donors > With NAD+ or NADP+ as acceptor
Systematic name: 11-cis-retinol:NAD+ oxidoreductase
Also called: RDH5 (gene name)

Comment:
* This enzyme, abundant in the retinal pigment epithelium, catalyses the reduction of 11-cis-retinol to 11-cis-retinal [1] while the substrate is bound to the retinal-binding protein [4]. This is a crucial step in the regeneration of 11-cis-retinal, the chromophore of rhodopsin. The enzyme can also accept other cis forms of retinol [2].

Orthologs:
* 11-cis-retinol dehydrogenase / 3alpha-hydroxysteroid dehydrogenase (RDH5, K00061): human RDH5

History:
* EC 1.1.1.315 created 2011

References:
* Simon A et al. The retinal pigment epithelial-specific 11-cis retinol dehydrogenase belongs to the family of short chain alcohol dehydrogenases. J Biol Chem 270:1107-12 (1995) PMID:7836368
* Wang J et al. Activity of human 11-cis-retinol dehydrogenase (Rdh5) with steroids and retinoids and expression of its mRNA in extra-ocular human tissue. Biochem J 338 ( Pt 1):23-7 (1999) PMID:9931293
* Liden M et al. Biochemical defects in 11-cis-retinol dehydrogenase mutants associated with fundus albipunctatus. J Biol Chem 276:49251-7 (2001) PMID:11675386
* Wu Z et al. Mapping the ligand binding pocket in the cellular retinaldehyde binding protein. J Biol Chem 278:12390-6 (2003) PMID:12536149
